SynGO synapse annotation of Kcnc1
GO-CAM causal activity model. Organism: Rattus norvegicus.
Rationale: immunogold-silver particles are observed (arrows) in membranes of parallel fiber synaptic terminals 5/12/2016 Pim - integral component in the annotation is derived from TM-domains in the annotated protein. - Literal Fig1 "Many immunogold-silver particles are observed (arrows) in membranes of parallel fiber synaptic terminals (PFT in a-d) making asymmetrical synapses with immunonegative Purkinje cell dendritic spines (sp).". Experimental description: Results: "Fig. 1 Subcellular compartmentalization of Kv3.1b in the **rat** cerebellar molecular layer."

Annotated activities:
1. activity of Kcnc1 [PMID 20857303]
   occurs in: presynaptic membrane (part of cerebellum) [PMID 20857303]

Gene products: Kcnc1